Probable TonB-dependent receptor YncD (yncD, b1451, UniProt P76115)

Organism: Escherichia coli K-12 MG1655
General function: siderophore transport
Specific function: Probable receptor, TonB-dependent.

Gene Ontology:
Function: cell outer membrane; integral component of membrane; iron ion binding; receptor activity; siderophore transport